MNXR194623: reaction in the MetaNetX namespace

Reaction: L-glutaminyl-[protein] + dopamine = 5-dopaminyl-L-glutamyl-[protein] + NH4(+)
Not balanced or not checked.

The same reaction in each source database:
- Rhea 66556: L-glutaminyl-[protein] + dopamine = 5-dopaminyl-L-glutamyl-[protein] + NH4(+)
